Receptor: Il36b
Organism: Mus musculus
Protein name: Interleukin-36 beta

Ligands in cell-cell communication lists:
- Il36rn (Interleukin-36 receptor antagonist protein): listed by OmniPath ligrecextra